7 reactions in ModelSEED biochemistry, ordered through shared intermediates.

1. H2O + NAD + octanal <=> NADH + 2 H+ + octanoate
  1-octanal dehydrogenase (NAD+), rxn09975; EC 1.2.1.3
2. ATP + CoA + octanoate <=> PPi + AMP + Octanoyl-CoA
  octanoyl-CoA ligase, rxn09444; EC 6.2.1.3; dG'0 -3.2 +/- 1.6 kcal/mol (dGPredictor)
3. O2 + 2 H+ + Octane + Reduced-Rubredoxins <=> H2O + 1-Octanol + Oxidized-Rubredoxins
  1-hydroxylase, rxn19133; EC 1.14.15.3
4. 1-Octanol + Acceptor <=> 1-Octanal + Donor-H2
  R221-RXN.c, rxn20682; EC 1.1.99.-
5. H2O + NAD + 1-Octanal => NADH + 2 H+ + octanoate
  octanal dehydrogenase, rxn12234; EC 1.2.1.3; dG'0 -8.7 +/- 0.5 kcal/mol (eQuilibrator)
6. NAD + H+ + 2 Reduced-Rubredoxins <=> NADH + 2 Oxidized-Rubredoxins
  NADH: rubredoxin oxidoreductase, rxn20793; EC 1.18.1.1
7. O2 + 2 H+ + Octane + 2 Reduced-Rubredoxins <=> H2O + 1-Octanol + 2 Oxidized-Rubredoxins
  unnamed reaction, rxn43397; EC 1.14.15.3

Name of this MetaCyc pathway: octane oxidation
Classes: Degradation/Utilization/Assimilation-Other; Degradation/Utilization/Assimilation